Organism: not recorded

Reactions catalysed
D-Xylitol + NAD <=> D-Xylulose + NADH + Hydrogen Ion

Enzyme or complex: L-iditol 2-dehydrogenase (Sorbitol dehydrogenase, sord, UniProt F1Q713)